Regulator: ROCK1 (Rho associated coiled-coil containing protein kinase 1)
Species: Homo sapiens
Database: CollecTRI2
Regulator class: other regulator or complex
Content: signed links from curated resources and from text mining of abstracts (ExTRI2); counts in brackets are statements of an increase or a decrease

Activated targets (9):
- NPPA (natriuretic peptide A): GOA
- BECN1 (beclin 1): GOA; PMID 27853422
- COL1A1 (collagen type I alpha 1 chain): GOA
- MAPK14 (mitogen-activated protein kinase 14): GOA
- ACTA2 (actin alpha 2, smooth muscle): GOA
- LPP (LIM domain containing preferred translocation partner in lipoma): SIGNOR (2 up, 0 down); PMID 22886954
- CCN2 (cellular communication network factor 2): GOA
- CASP3 (caspase 3): GOA
- FGF2 (fibroblast growth factor 2): GOA
